Relations of Homo sapiens chrysophanol in Comparative Toxicogenomics Database, through Pathway Commons

chrysophanol is used to produce 2-hydroxychrysophanol; Aloe emodin.